SB 277011
Mus musculus, Comparative Toxicogenomics Database, MeSH C409982

Interactions in context:
- SB 277011 inhibits the reaction [[3,4,4a,10b-tetrahydro-4-propyl-2H,5H-(1)benzopyrano(4,3-b)-1,4-oxazin-9-ol binds to and results in increased activity of DRD3 protein] which results in decreased susceptibility to Cocaine] (PMID 18566292)

Effects on cell and tissue processes:
- SB 277011 analog results in decreased behavioral response to ethanol (PMID 24584330)
